KCTD12-GNB1-GNG2 complex
Homo sapiens, CORUM

Functions: desensitization of G protein-coupled receptor signaling pathway
Cell line: HEK293T cells
Purification: coimmunoprecipitation
Reference: PMID 24836506

Subunits (3):
- GNB1 (G protein subunit beta 1): Guanine nucleotide-binding protein G(I)/G(S)/G(T) subunit beta-1
- KCTD12 (potassium channel tetramerization domain containing 12): BTB/POZ domain-containing protein KCTD12
- GNG2 (G protein subunit gamma 2): Guanine nucleotide-binding protein G(I)/G(S)/G(O) subunit gamma-2
